Color Blindness, Red
Organism: Homo sapiens
Source: DisGeNet, disease

Members (4):
- ATF6, GNAT2, OPN1LW, PDE6H